Organism: Homo sapiens
Source: PhosphoSitePlus regulatory sites

Modified sites with a known effect (2):
- T909 phosphorylation: VVTVAENtADELARS | function: molecular association, regulation | protein binding: HRas (induced) | note: phosphorylation by Bcr induces formation of a complex with Ras | PMID 12808105
- S1718 phosphorylation: KERQRLFsQGQDVSN | process: signaling pathway regulation | note: PI3K/Akt signaling | PMID 30670780

Protein: AFDN (afadin, adherens junction formation factor)
Protein type: Cell adhesion; Motility/polarity/chemotaxis; Oncoprotein
UniProt: P55196
